Organism: Homo sapiens

Regulation collected from pathway and interaction resources:
PRKCA (Protein kinase C alpha type) acts on [this gene product] [HPRD, HPRD-phos, NetworKIN, PhosphoPoint, PhosphoSite, iPTMnet, phosphoELM; PMID 18669648, 8530412, 17570479]
UHMK1 (Serine/threonine-protein kinase Kist) acts on [this gene product] [HPRD, HPRD-phos, PhosphoPoint, PhosphoSite, RLIMS-P, SIGNOR, iPTMnet, phosphoELM; PMID 10574929, 19651622, 17081983]
KALRN (Kalirin) acts on [this gene product] [HPRD, PhosphoPoint, SPIKE; PMID 9139723, 16713569]
Signalling regulators without a cited paper, each acts on [this gene product]: PRKCB, PRKCD, PRKCE, PRKCG [HPRD, PhosphoSite, phosphoELM]
AR (Androgen receptor) regulates transcription of [this gene product] [HTRIdb; PMID 20610535]
MYC (Myc proto-oncogene protein) represses transcription of [this gene product] [TFactS; PMID 11085504]
Phosphorylation at Ser822 by PRKCA [HPRD, KEA; PMID 18669648, 8530412]
Phosphorylation at Ser827 by PRKCA [KEA; PMID 8530412]
Phosphorylation at Ser839 by UHMK1 [HPRD, KEA; PMID 10574929, 19651622, 17081983]
Phosphorylation at Ser843 by PRKCA [HPRD, KEA; PMID 18669648, 8530412]
Phosphorylation at Ser848 by PRKCA [KEA; PMID 8530412]
Phosphorylation at Ser860 by UHMK1 [HPRD, KEA; PMID 10574929, 19651622, 17081983]
Phosphorylation at Ser861 by PRKCA [HPRD, KEA; PMID 18669648, 8530412]
Phosphorylation at Ser866 by PRKCA [KEA; PMID 8530412]
Phosphorylation at Ser878 by UHMK1 [HPRD, KEA; PMID 10574929, 19651622, 17081983]
Phosphorylation at Ser929 by PRKCA [HPRD, KEA; PMID 17570479, 8530412]
Phosphorylation at Ser930 by PRKCA [HPRD, KEA, PhosphoSite, phosphoELM; PMID 18669648, 8530412]; PRKCB [HPRD, PhosphoSite, phosphoELM]; PRKCG [HPRD, PhosphoSite, phosphoELM]; PRKCD [HPRD, PhosphoSite, phosphoELM]; PRKCE [HPRD, PhosphoSite, phosphoELM]
Phosphorylation at Ser935 by PRKCA [HPRD, KEA, phosphoELM; PMID 8530412]; PRKCB [HPRD, phosphoELM]; PRKCG [HPRD, phosphoELM]; PRKCD [HPRD, phosphoELM]; PRKCE [HPRD, phosphoELM]
Phosphorylation at Ser946 by UHMK1 [KEA, RLIMS-P, SIGNOR; PMID 10574929, 17081983]
Phosphorylation at Ser947 by UHMK1 [HPRD, KEA, PhosphoSite, phosphoELM; PMID 10574929, 19651622, 17081983]
Binding partners, no direction known: RASSF9 [HPRD, Lit-BM-17; PMID 9837933]; TSC2 [HPRD, Lit-BM-17; PMID 14559897]

Intercellular roles and location: cell surface, ecm, extracellular, intracellular, ligand, secreted, transmembrane, transmembrane predicted

Target: PAM
Identifier: P19021
Protein name: Peptidyl-glycine alpha-amidating monooxygenase